Pathway figure: Correlation between glucose metabolism and amino acid metabolism in tumor cells
Paper: New insights into molecules and pathways of cancer metabolism and therapeutic implications. Zhenye Tang, et al. Cancer Commun (Lond). 2021 Jan;41(1):16-36. PMC7819563, F3
Candidate Homo sapiens genes, from OCR of the figure and alias matching: G6PD, PHGDH, LDHA, IDH1, GLUD1, GPT2, PSC, ASS1
Candidate Mus musculus genes, from OCR of the figure and alias matching: Phgdh, Ldha, Idh1, Glud1, Gpt2, Ass1

Caption: The correlation between glucose metabolism and amino acid metabolism in tumor cells. Aerobic glycolysis contributes to serine metabolism, and glutamine metabolism and Warburg effect transmit precursors to the TCA cycle. Arginine is cleaved to produce urea and ornithine. Ornithine supports citrulline biosynthesis in the mitochondria, and subsequently to arginine renewal, and this series of reactions is termed as the urea cycle. And the urea cycle disorder and pentose phosphate pathway alter nucleic acid level. Abbreviations: G6PD, glucose‐6‐phosphate dehydrogenase; PHGDH, phosphoglycerate dehydrogenase; SDH, serine dehydratase; LDHA, lactate dehydrogenase A; IDO, indoleamine 2,3‐dioxygenase; IDH1, isocitrate dehydrogenase 1; GLUD1, glutamate dehydrogenase 1; GPT2, glutamic pyruvate transaminase 2; ASNase1, asparaginase 1; ASS1, argininosuccinate synthetase 1
